C2y-C8x:C1a-*:C2y+C5x-C8x+C8y; C2y-C8x:C1b-*:C2y+C5x-C8x+C8y; C5x-C8y:*-*:C2y+C8y+O5x-C8x+C8y+O1a; C5x-C8y:*-*:C2y+C8y+O5x-C8x+C8y+O1a; C8x-C8y:*-C6a:C8x+C8x-C8x+C8x
KEGG reaction class RC02366 (atom-type changes at the reaction centre, the different atoms and the matched atoms)

[Substrate-product pairs]
* Menaquinone / 1,4-Dihydroxy-6-naphthoate

[Reactions]
* 1,4-Dihydroxy-6-naphthoate <=> Menaquinone (R08596)
